Curated chemical-gene interactions, Comparative Toxicogenomics Database
Organism: organism not stated

The compound results in decreased activity of protein:
- ACHE, BCHE (PMID 28800181)

The compound affects the localization of protein:
- RELA (PMID 19016407)

Effects on cell and tissue processes:
- the compound affects adrenergic receptor signaling pathway, in Gastrointestinal Tract (PMID 19016407)
- the compound results in decreased alpha-amylase activity (PMID 28800181)
- the compound inhibits the reaction [Medetomidine inhibits the reaction [[Colforsin results in increased cAMP biosynthetic process] which results in increased abundance of Cyclic AMP]] (PMID 20217639)
- the compound results in decreased peristalsis, in Gastrointestinal Tract (PMID 19016407)

Compound: Synephrine (MeSH D013578)
